# Ganglioside sulfo-GM1(NeuGc)(d18:1(4E))

SwissLipids class SLM:000758491.
Synonyms: 3-O-sulfo-beta-D-galactosyl-(1->3)-N-acetyl-beta-D-galactosaminyl-(1->4)-[alpha-N-glycoloylneuraminosyl-(2->3)]-beta-D-galactosyl-(1->4)-beta-D-glucosyl-(1<->1')-ceramide(d18:1(4E))(2-)
Parent class: 3-O-sulfo-beta-D-galactosyl-(1->3)-N-acetyl-beta-D-galactosaminyl-(1->4)-[alpha-N-glycoloylneuraminosyl-(2->3)]-beta-D-galactosyl-(1->4)-beta-D-glucosyl-(11')-ceramide(2-)
Formula: C56H94N3O35SR
SMILES: C([C@@H]([C@@H](/C=C/CCCCCCCCCCCCC)O)NC(*)=O)O[C@H]1[C@@H]([C@H]([C@@H]([C@H](O1)CO)O[C@H]2[C@@H]([C@H]([C@H]([C@H](O2)CO)O[C@H]3[C@@H]([C@H]([C@H]([C@H](O3)CO)O)O[C@H]4[C@@H]([C@H]([C@H]([C@H](O4)CO)O)OS([O-])(=O)=O)O)NC(C)=O)O[C@@]5(C[C@@H]([C@H]([C@@](O5)([C@@H]([C@@H](CO)O)O)[H])NC(CO)=O)O)C([O-])=O)O)O)O
ChEBI: CHEBI:142298
Lipid structures in the class: 85